# MHC class I antigen presentation
Organism: Homo sapiens
SIGNOR pathway: SIGNOR-MCIAP

Causal relations, from stimulus to outcome:
- B2M (Beta-2-microglobulin) is a component of Class I MHC (complex).
  Evidence (PMID 28367149; in vitro): One Ig domain is present in each chain of MHC class II, while the second Ig-type domain of MHC class I is provided by non-covalent association of the invariant light chain beta-2 microglobulin (beta2m) with the HC. The MHC class I HC folds and assembles with beta2m in the lumen of the endoplasmic reticulum (ER)
- HLA1 (protein family: HLA-B, HLA-A, HLA-C, HLA-E, HLA-G, HLA-F) is a component of Class I MHC (complex).
  Evidence (PMID 28367149; in vitro): One Ig domain is present in each chain of MHC class II, while the second Ig-type domain of MHC class I is provided by non-covalent association of the invariant light chain beta-2 microglobulin (beta2m) with the HC. The MHC class I HC folds and assembles with beta2m in the lumen of the endoplasmic reticulum (ER)
- Viral protein (protein family: BPLF1, BLLF1, BZLF2, BZLF1, BRLF1, EBNA1, gL, BGLF5, gH, LF2, S, BGLF4, S, N, 3b, 6, 8a, 8b) is a component of Ubiquitinated-Viral_Protein (complex).
  Evidence (PMID 25688236; Homo sapiens): MHC class I antigen presentation pathway. Proteins with ubiquitin tags (red spheres) are degraded by proteasomes and the resulting peptides are transported into the endoplasmic reticulum (ER) by TAP Many viruses have mechanisms of interfering with MHC class I processing, including direct interaction of viral proteins with immunoproteasome subunits.
- Ubiquitin (protein family: UBB, UBC, RPS27A, UBA52) is a component of Ubiquitinated-Viral_Protein (complex).
  Evidence (PMID 25688236; Homo sapiens): MHC class I antigen presentation pathway. Proteins with ubiquitin tags (red spheres) are degraded by proteasomes and the resulting peptides are transported into the endoplasmic reticulum (ER) by TAP Many viruses have mechanisms of interfering with MHC class I processing, including direct interaction of viral proteins with immunoproteasome subunits.
- peptide antigen (small molecule) is a component of Class I MHC:Antigen (complex) [extracellular].
  Evidence (PMID 33374673; Homo sapiens): The major histocompatibility complex (MHC) molecules, or human leukocyte antigens (HLA) in humans, bind these peptides to present them to T cells that recognise them with their surface T cell receptors (TCR).
- Class I MHC (complex: B2M, HLA1) is a component of Class I MHC:Antigen (complex) [extracellular].
  Evidence (PMID 33374673; Homo sapiens): The major histocompatibility complex (MHC) molecules, or human leukocyte antigens (HLA) in humans, bind these peptides to present them to T cells that recognise them with their surface T cell receptors (TCR).
- Class I MHC:Antigen (complex: peptide antigen, Class I MHC) [extracellular] up-regulates T_cell_activation (phenotype) [extracellular] (indirect).
  Evidence (PMID 31810556; Homo sapiens): High-affinity peptide/MHC class I complexes that successfully pass the aforementioned "quality controls" will be transported through the Golgi apparatus to the cell membrane to elicit antigen-specific CD8+ T cell responses.
- Class I MHC:Antigen (complex) [extracellular] up-regulates Cytotoxic_T-lymphocyte_activation (phenotype) (indirect).
  Evidence (PMID 31810556; Homo sapiens): High-affinity peptide/MHC class I complexes that successfully pass the aforementioned "quality controls" will be transported through the Golgi apparatus to the cell membrane to elicit antigen-specific CD8+ T cell responses.
- TAP1 (Antigen peptide transporter 1) down-regulates the quantity of oligopeptide (small molecule) by relocalization.
  Evidence (PMID 31810556; Homo sapiens): Following cytosolic proteolysis, antigenic peptides are recruited to the ER and translocated to its lumen by the Transporter associated with Antigen Processing (TAP).
- ERAP1 (Endoplasmic reticulum aminopeptidase 1) up-regulates the quantity of peptide antigen (small molecule) by chemical modification.
  Evidence (PMID 31810556; Homo sapiens): While peptides loaded onto MHC class I molecules are 8–11 amino acid residues long (a restriction based on the size and conformation of the peptide-binding groove of MHC class I molecules), peptides translocated by TAP can be significantly longer. These peptides will be trimmed to the correct length by ERAP-1.
- ERAP1 down-regulates the quantity of oligopeptide (small molecule) by chemical modification.
  Evidence (PMID 31810556; Homo sapiens): While peptides loaded onto MHC class I molecules are 8–11 amino acid residues long (a restriction based on the size and conformation of the peptide-binding groove of MHC class I molecules), peptides translocated by TAP can be significantly longer. These peptides will be trimmed to the correct length by ERAP-1.
- oligopeptide (small molecule) up-regulates the quantity of peptide antigen (small molecule) as its precursor.
  Evidence (PMID 31810556; Homo sapiens): Within the phagosome, the internalized antigens are partially degraded by Cathepsin S and the GILT complex, a necessary step for further export to cytosol.
- Ubiquitinated-Viral_Protein (complex: Viral protein, Ubiquitin) up-regulates the activity of 26S Proteasome (complex) by binding.
  Evidence (PMID 15571818; Homo sapiens): The proteasome system is the central proteolytic system of the eukaryotic cell [1] and plays an important role in the generation of MHC-class I peptides. The enzyme complex responsible for the selectivity of intracellular protein degradation is the 26S proteasome that degrades poly-ubiquitinated substrates.
- 26S Proteasome (complex: PSMD11, PSMD12, PSMD14, PSMA7, PSMD3, PSMC3, PSMB1, PSMA1, PSMA2, PSMA3, PSMA4, PSMA5, PSMB4, PSMB6, PSMB5, PSMC2, PSMC4, PSMD8, PSMB3, PSMB2, PSMD7, PSMD4, SEM1, PSMA6, PSMC1, PSMC5, PSMC6, PSMD2, PSMD6, ADRM1, PSMB7, PSMD1, PSMD13) up-regulates the quantity of oligopeptide (small molecule) by cleavage.
  Evidence (PMID 15571818; Homo sapiens): The proteasome system is the central proteolytic system of the eukaryotic cell [1] and plays an important role in the generation of MHC-class I peptides. The enzyme complex responsible for the selectivity of intracellular protein degradation is the 26S proteasome that degrades poly-ubiquitinated substrates.
- 26S Proteasome (complex) down-regulates the quantity of Ubiquitinated-Viral_Protein (complex) by cleavage.
  Evidence (PMID 15571818; Homo sapiens): The proteasome system is the central proteolytic system of the eukaryotic cell [1] and plays an important role in the generation of MHC-class I peptides. The enzyme complex responsible for the selectivity of intracellular protein degradation is the 26S proteasome that degrades poly-ubiquitinated substrates.

Genes: 3b, 6, 8a, 8b, ADRM1, B2M, BGLF4, BGLF5, BLLF1, BPLF1, BRLF1, BZLF1, BZLF2, EBNA1, ERAP1, HLA-A, HLA-B, HLA-C, HLA-E, HLA-F, HLA-G, LF2, N, PSMA1, PSMA2, PSMA3, PSMA4, PSMA5, PSMA6, PSMA7, PSMB1, PSMB2, PSMB3, PSMB4, PSMB5, PSMB6, PSMB7, PSMC1, PSMC2, PSMC3, PSMC4, PSMC5, PSMC6, PSMD1, PSMD11, PSMD12, PSMD13, PSMD14, PSMD2, PSMD3, PSMD4, PSMD6, PSMD7, PSMD8, RPS27A, S, SEM1, TAP1, UBA52, UBB, UBC, gH, gL